References for The Cysteine Protease Binding Protein-8 (CPBP8) Family (TC 9.B.3)

Furukawa, A., K. Nakada-Tsukui, and T. Nozaki. (2012). Novel transmembrane receptor involved in phagosome transport of lysozymes and β-hexosaminidase in the enteric protozoan Entamoeba histolytica. PLoS Pathog 8: e1002539.